# N-Nitrosodiethanolamine
KEGG compound C19278

Properties:
- Formula: C4H10N2O3
- Exact mass: 134.0691
- Mol weight: 134.13

Cross-references:
- CAS: 1116-54-7
- PubChem: 124489950
- ChEBI: 82357
